(5Z,8Z,11Z,14Z)-eicosatetraenoyl-CoA + O2 = (8S)-hydroperoxy-(5Z,9E,11Z,14Z)-eicosatetraenoyl-CoA
Rhea reaction RHEA:88231

Left side:
- (5Z,8Z,11Z,14Z)-eicosatetraenoyl-CoA [arachidonoyl-CoA(4−)]: CHEBI:57368; formula C41H62N7O17P3S, charge -4; SMILES CCCCC/C=C\C/C=C\C/C=C\C/C=C\CCCC(=O)SCCNC(=O)CCNC(=O)[C@H](O)C(C)(C)COP(=O)([O-])OP(=O)([O-])OC[C@H]1O[C@@H](n2cnc3c(N)ncnc32)[C@H](O)[C@@H]1OP(=O)([O-])[O-]
- O2 [dioxygen]: CHEBI:15379; formula O2, charge 0; SMILES O=O
Right side:
- (8S)-hydroperoxy-(5Z,9E,11Z,14Z)-eicosatetraenoyl-CoA [8(S)-HPETE-CoA(4−)]: CHEBI:747803; formula C41H62N7O19P3S, charge -4
Status: approved, chemically balanced.

Literature: PMID:40683369
